Pathway figure: Endogenous fructose production and metabolism in mammals
Paper: Endogenous fructose production: what do we know and how relevant is it?. Ana Andres-Hernando, et al. Curr Opin Clin Nutr Metab Care. ;22(4):289-294. PMC6684314, F1

Caption: Schematic of endogenous fructose production and metabolism in mammals. While bacteria, plants and yeast can produce fructose by isomerization of other polyols. In humans and most mammals, fructose can only be endogenously produced from glucose and sorbitol by the polyol pathway. While fructose can also be converted back into glucose, further metabolism of fructose stimulates triglyceride and uric acid accumulation which in turn contribute to the pathogenesis of features of metabolic syndrome and kidney disease along with other important factors including elevated free fatty acids, inflammation, oxidative stress, low energy expenditure, overfeeding or smoking among others. Abbreviations: AR: aldose reductase, SDH sorbitol dehydrogenase, KHK: fructokinase, AldoB: Aldolase B, DHAP: Dihydroacetonephosphate.
